Pyridoxal 5'-phosphate biosynthesis in Clostridium botulinum (strain Langeland / NCTC 10281 / Type F)

Class: Cofactor biosynthesis

Member: Pyridoxal 5'-phosphate synthase subunit PdxS, gene pdxS (CLI_2850), UniProt A7GH18, EC 4.3.3.6
  aldehydo-D-ribose 5-phosphate + D-glyceraldehyde 3-phosphate + L-glutamine = pyridoxal 5'-phosphate + L-glutamate + phosphate + 3 H2O + H(+) [RHEA:31507]
  Function: Catalyzes the formation of pyridoxal 5'-phosphate from ribose 5-phosphate (RBP), glyceraldehyde 3-phosphate (G3P) and ammonia. The ammonia is provided by the PdxT subunit. Can also use ribulose 5-phosphate and dihydroxyacetone phosphate as substrates, resulting from enzyme-catalyzed isomerization of RBP and G3P, respectively.
  Evidence for the pathway: by sequence model
